Left side:
- pentanoate [valerate] (inside): CHEBI:31011; formula C5H9O2, charge -1; SMILES CCCCC(=O)[O-]
- estrone 3-sulfate [estrone 3-sulfate(1−)] (outside): CHEBI:60050; formula C18H21O5S, charge -1; SMILES C[C@]12CC[C@@H]3c4ccc(OS(=O)(=O)[O-])cc4CC[C@H]3[C@@H]1CCC2=O
Right side:
- pentanoate [valerate] (outside): CHEBI:31011; formula C5H9O2, charge -1; SMILES CCCCC(=O)[O-]
- estrone 3-sulfate [estrone 3-sulfate(1−)] (inside): CHEBI:60050; formula C18H21O5S, charge -1; SMILES C[C@]12CC[C@@H]3c4ccc(OS(=O)(=O)[O-])cc4CC[C@H]3[C@@H]1CCC2=O
Reaction SMILES (left to right): CCCCC(=O)[O-].[H][C@@]12CCC3=C(C=CC(OS(=O)(=O)[O-])=C3)[C@@]1([H])CC[C@]1(C)C(=O)CC[C@@]21[H]>>CCCCC(=O)[O-].[H][C@@]12CCC3=C(C=CC(OS(=O)(=O)[O-])=C3)[C@@]1([H])CC[C@]1(C)C(=O)CC[C@@]21[H]
Status: approved, transport across a membrane, chemically balanced.

Enzymes curated in Swiss-Prot (2 proteins, 2 organisms):
- Homo sapiens (Human): SLC22A9, Organic anion transporter 7 (Q8IVM8; experimental; PMID:17393504, PMID:28945155)
- Bos taurus (Bovine): SLC22A9, Organic anion transporter 7 (Q2KIV1; by similarity)

Literature: PMID:17393504

These participants make up RHEA:72559: pentanoate(in) + estrone 3-sulfate(out) = pentanoate(out) + estrone 3-sulfate(in)
